MMADHC: pathway-derived functional interactions
Reactome functional interaction network. Organism: Homo sapiens.

- MMADHC acts on [catalysis, same complex, shared input] MMACHC.
- MMADHC is acted on by [catalysis, shared input] MTR, MTRR.